Curated chemical-gene interactions, Comparative Toxicogenomics Database
Organism: Homo sapiens

The compound results in increased phosphorylation of protein:
- ATM, CHEK2, MAPK1, MAPK3, TP53 (PMID 26658076)

The compound results in increased expression of protein:
- CDKN1A, GADD45A, HMOX1, PTGS2 (PMID 26658076)

The compound results in decreased expression of mRNA:
- CCNB1, CDC25C, CDK1 (PMID 26658076)

The compound results in decreased expression of protein:
- CCNB1, CDC25C, CDK1 (PMID 26658076)

The compound results in increased expression of mRNA:
- CDKN1A, HMOX1, PTGS2 (PMID 26658076)

Interactions in context:
- Acetylcysteine inhibits the reaction [the compound results in increased expression of CDKN1A protein] (PMID 26658076)
- DHRS11 protein results in increased reduction of the compound (PMID 30926317)
- Acetylcysteine inhibits the reaction [the compound results in increased expression of HMOX1 protein] (PMID 26658076)
- U 0126 inhibits the reaction [the compound results in increased expression of PTGS2 protein] (PMID 26658076)

Effects on cell and tissue processes:
- the compound results in increased negative regulation of cell cycle G2/M phase transition, in Dental Pulp (PMID 26658076)
- the compound results in increased positive regulation of apoptotic process, in Dental Pulp (PMID 26658076)
- Acetylcysteine inhibits the reaction [the compound results in increased positive regulation of cell death], in Dental Pulp (PMID 26658076)
- the compound results in increased positive regulation of cell death, in Dental Pulp (PMID 26658076)
- zinc protoporphyrin promotes the reaction [the compound results in increased positive regulation of cell death], in Dental Pulp (PMID 26658076)
- the compound results in increased positive regulation of prostaglandin secretion, in Dental Pulp (PMID 26658076)
- U 0126 inhibits the reaction [the compound results in increased positive regulation of prostaglandin secretion], in Dental Pulp (PMID 26658076)
- the compound results in increased positive regulation of reactive oxygen species biosynthetic process, in Dental Pulp (PMID 26658076)
- the compound results in increased regulation of cell cycle, in Dental Pulp (PMID 26658076)

Compound: camphorquinone (MeSH C553149)
